A glycan

## Properties
* Mass: 3334
* Composition: (Gal)4 (GlcNAc)5 (Man)3 (Neu5Ac)4

The glycan described above: (Gal)4 (GlcNAc)5 (Man)3 (Neu5Ac)4
KEGG glycan G01801
